Relations of Homo sapiens CDY2A in Comparative Toxicogenomics Database, through Pathway Commons
Gene-to-gene relations here were derived automatically, often by joining two papers through a shared chemical. They need not mean that one gene acts on the other.

CDY2A is affected by 3',5'-cyclic UMP; CGP 52608 [PMID 28238834]; aflatoxin B1 [PMID 27153756].
CDY2A is in a complex with RORA.